Data on one enzyme class from the literature (BRENDA)
Reaction: dTDP-beta-L-4-epi-vancosamine + desvancosaminyl-vancomycin = dTDP + chloroorienticin B

Mulichak, A.M.; Losey, H.C.; Lu, W.; Wawrzak, Z.; Walsh, C.T.; Garavito, R.M. Structure of the TDP-epi-vancosaminyltransferase GtfA from the chloroeremomycin biosynthetic pathway (2003), Proc. Natl. Acad. Sci. USA, 100, 9238-9243.
Organisms: Amycolatopsis orientalis, Amycolatopsis orientalis A82846
Natural substrates and products: dTDP-beta-L-4-epi-vancosamine + devancosaminyl-vancomycin -> dTDP + chloroorienticin B (the enzyme is involved in the biosynthesis of the glycopeptide antibiotic chloroeremomycin) [Amycolatopsis orientalis, Amycolatopsis orientalis A82846]
Function: physiological function (the enzyme is involved in the biosynthesis of chloroeremomycin) [Amycolatopsis orientalis]
Crystal structure: 2.8 A crystal structures of GtfA complexes with vancomycin and the natural monoglycosylated peptide substrate devancoaminyl vancomycin [Amycolatopsis orientalis]

Lu, W.; Oberthür, M.; Leimkuhler, C.; Tao, J.; Kahne, D.; Walsh, C.T. Characterization of a regiospecific epivancosaminyl transferase GtfA and enzymatic reconstitution of the antibiotic chloroeremomycin (2004), Proc. Natl. Acad. Sci. USA, 101, 4390-4395.
Organisms: Amycolatopsis orientalis, Amycolatopsis orientalis A82846
Natural substrates and products: dTDP-beta-L-4-epi-vancosamine + devancosaminyl-vancomycin -> dTDP + chloroorienticin B (the enzyme is involved in the biosynthesis of the glycopeptide antibiotic chloroeremomycin) [Amycolatopsis orientalis, Amycolatopsis orientalis A82846]
Substrates and products: dTDP-beta-L-4-epi-vancosamine + aglucovancomycin -> dTDP + chloroorienticin C (low activity) [Amycolatopsis orientalis, Amycolatopsis orientalis A82846]; dTDP-beta-L-4-epi-vancosamine + desvancosaminyl-vancomycin -> dTDP + chloroorienticin B [Amycolatopsis orientalis, Amycolatopsis orientalis A82846]; dTDP-beta-L-4-epi-vancosamine + devancosaminyl-vancomycin -> dTDP + chloroorienticin B (i.e. desvancosaminyl-vancomycin. Devancoaminyl vancomycin is the preferred acceptor for GtfA. GtfA is unable to use UDP-4-epi-vancosamine as the sugar substrate. GtfA catalyzes the addition of 4-epi-vancosamine to the hydroxyl group of beta-OH-Tyr-6 of devancoaminyl vancomycin. GtfA also transfers 4-epi-vancosamine to the 2-amino analogue of devancoaminyl vancomycin to produce the 2-amino analogue of chloroorienticin B; product: i.e. 4-epi-balhimicin) [Amycolatopsis orientalis, Amycolatopsis orientalis A82846]; dTDP-beta-L-4-epi-vancosamine + epivancomycin -> dTDP + chloroeremomycin (low activity) [Amycolatopsis orientalis, Amycolatopsis orientalis A82846]
KM: 0.107 mM for desvancosaminyl-vancomycin (pH 7.5, 37°C) [Amycolatopsis orientalis]; 0.218 mM for dTDP-beta-L-4-epi-vancosamine (pH 7.5, 37°C) [Amycolatopsis orientalis]
kcat: GtfA transfers 4-epi-vancosamine to vancomycin aglycone or epivancomycin at much reduced rates of less than 0.0008/s [Amycolatopsis orientalis]; 0.038 s-1 for desvancosaminyl-vancomycin (pH 7.5, 37°C) [Amycolatopsis orientalis]; 0.038 s-1 for dTDP-beta-L-4-epi-vancosamine (pH 7.5, 37°C) [Amycolatopsis orientalis]
Function: physiological function (the enzyme is involved in the biosynthesis of chloroeremomycin) [Amycolatopsis orientalis]
pH optimum: 7.5 [Amycolatopsis orientalis]
Temperature optimum: 37 °C (assay at) [Amycolatopsis orientalis]
Cloning: heterologously expressed as a C-terminal His6-tagged protein in Escherichia coli [Amycolatopsis orientalis]

Enzyme: EC 2.4.1.311: chloroorienticin B synthase.
Class: Transferases > Glycosyltransferases > Hexosyltransferases
Synonyms: chloroorienticin B synthase, GtfA
Mulichak 2003, Protein: gtfA (P96558) [Amycolatopsis orientalis, Amycolatopsis orientalis A82846]
Mulichak 2003, Names used: GtfA [Amycolatopsis orientalis]
Lu 2004, Protein: gtfA (P96558) [Amycolatopsis orientalis, Amycolatopsis orientalis A82846]
Lu 2004, Names used: GtfA [Amycolatopsis orientalis]